microRNA: hsa-miR-576-3p
Species: Homo sapiens
Database: DIANA-TarBase

Experimentally supported targets (106):
- AASDHPPT (aminoadipate-semialdehyde dehydrogenase-phosphopantetheinyl transferase)
- AEN (apoptosis enhancing nuclease)
- AHR (aryl hydrocarbon receptor)
- ANKRA2 (ankyrin repeat family A member 2)
- ANKRD52 (ankyrin repeat domain 52)
- AP1G1 (adaptor related protein complex 1 subunit gamma 1)
- ARHGAP18 (Rho GTPase activating protein 18)
- ARHGDIB (Rho GDP dissociation inhibitor beta)
- ARPC1A (actin related protein 2/3 complex subunit 1A)
- ASCC3 (activating signal cointegrator 1 complex subunit 3)
- ATP1A1 (ATPase Na+/K+ transporting subunit alpha 1)
- B2M (beta-2-microglobulin)
- BIRC6 (baculoviral IAP repeat containing 6)
- BRAF (B-Raf proto-oncogene, serine/threonine kinase)
- BRI3BP (BRI3 binding protein)
- BRMS1L (BRMS1 like transcriptional repressor)
- CCAR1 (cell division cycle and apoptosis regulator 1)
- CCNF (cyclin F)
- CCNK (cyclin K)
- CDC23 (cell division cycle 23)
- CDC42SE2 (CDC42 small effector 2)
- CDK6 (cyclin dependent kinase 6)
- CLDN11 (claudin 11)
- CPEB2 (cytoplasmic polyadenylation element binding protein 2)
- CTDSPL2 (CTD small phosphatase like 2)
- CUL3 (cullin 3)
- DICER1 (dicer 1, ribonuclease III)
- DSG2 (desmoglein 2)
- E2F3 (E2F transcription factor 3)
- EEIG1 (estrogen-induced osteoclastogenesis regulator 1)
- ELP2 (elongator acetyltransferase complex subunit 2)
- ETF1 (eukaryotic translation termination factor 1)
- FBXO38 (F-box protein 38)
- FCHSD2 (FCH and double SH3 domains 2)
- FNBP1 (formin binding protein 1)
- FRS2 (fibroblast growth factor receptor substrate 2)
- FRYL (FRY like transcription coactivator)
- FTL (ferritin light chain)
- G3BP2 (G3BP stress granule assembly factor 2)
- GATM (glycine amidinotransferase)
- GMFB (glia maturation factor beta)
- GPR63 (G protein-coupled receptor 63)
- GRINA (glutamate ionotropic receptor NMDA type subunit associated protein 1)
- ICE1 (interactor of little elongation complex ELL subunit 1)
- IFIT1 (interferon induced protein with tetratricopeptide repeats 1)
- INSR (insulin receptor)
- IRF4 (interferon regulatory factor 4)
- LARP1 (La ribonucleoprotein 1, translational regulator)
- LATS1 (large tumor suppressor kinase 1)
- MBD2 (methyl-CpG binding domain protein 2)
- MS4A1 (membrane spanning 4-domains A1)
- MSI2 (musashi RNA binding protein 2)
- MTHFD2 (methylenetetrahydrofolate dehydrogenase (NADP+ dependent) 2, methenyltetrahydrofolate cyclohydrolase)
- MYEF2 (myelin expression factor 2)
- MYO9B (myosin IXB)
- NIN (ninein)
- NMD3 (NMD3 ribosome export adaptor)
- NUP153 (nucleoporin 153)
- PDCD4 (programmed cell death 4)
- PEAK1 (pseudopodium enriched atypical kinase 1)
- PIK3C2A (phosphatidylinositol-4-phosphate 3-kinase catalytic subunit type 2 alpha)
- PLXNB2 (plexin B2)
- PMAIP1 (phorbol-12-myristate-13-acetate-induced protein 1)
- PNMA1 (PNMA family member 1)
- POU2F1 (POU class 2 homeobox 1)
- PPP2R5E (protein phosphatase 2 regulatory subunit B'epsilon)
- PROSER1 (proline and serine rich 1)
- PTPN11 (protein tyrosine phosphatase non-receptor type 11)
- RAB18 (RAB18, member RAS oncogene family)
- RAC1 (Rac family small GTPase 1)
- RBM27 (RNA binding motif protein 27)
- RCBTB2 (RCC1 and BTB domain containing protein 2)
- RCOR1 (REST corepressor 1)
- RFX5 (regulatory factor X5)
- RIC1 (RIC1 partner of RAB6A GEF complex)
- RUSF1 (RUS family member 1)
- SEC23A (SEC23 homolog A, COPII component)
- SERPINB9 (serpin family B member 9)
- SGK3 (serum/glucocorticoid regulated kinase family member 3)
- SLAIN1 (SLAIN family member 1)
- SLC12A2 (solute carrier family 12 member 2)
- SLC20A1 (solute carrier family 20 member 1)
- SLC2A14 (solute carrier family 2 member 14)
- SLC30A9 (solute carrier family 30 member 9)
- SMAD4 (SMAD family member 4)
- SOCS5 (suppressor of cytokine signaling 5)
- SPCS3 (signal peptidase complex subunit 3)
- SSH1 (slingshot protein phosphatase 1)
- SUPT16H (SPT16 homolog, facilitates chromatin remodeling subunit)
- SUSD6 (sushi domain containing 6)
- TMED5 (transmembrane p24 trafficking protein 5)
- TMED8 (transmembrane p24 trafficking protein family member 8)
- TMEM267 (transmembrane protein 267)
- TMEM9B (TMEM9 domain family member B)
- TSLIG3B (tRNA splicing ligase complex subunit 3B)
- TSPAN14 (tetraspanin 14)
- UBXN7 (UBX domain protein 7)
- VTI1A (vesicle transport through interaction with t-SNAREs 1A)
- WARS1 (tryptophanyl-tRNA synthetase 1)
- YWHAG (tyrosine 3-monooxygenase/tryptophan 5-monooxygenase activation protein gamma)
- ZC2HC1A (zinc finger C2HC-type containing 1A)
- ZC3H12C (zinc finger CCCH-type containing 12C)
- ZNF217 (zinc finger protein 217)
- ZNF24 (zinc finger protein 24)
- ZNF384 (zinc finger protein 384)
- ZNF737 (zinc finger protein 737)
